Curated chemical-gene interactions, Comparative Toxicogenomics Database
Organism: Rattus norvegicus

The compound results in increased expression of protein:
- Ddit3, Hspa5, Xbp1 (PMID 21337367)

The compound results in increased activity of protein:
- Casp3 (PMID 11078377)

The compound affects the expression of protein:
- Hif1a (PMID 16034640)

Interactions in context:
- the compound inhibits the reaction [Oxygen deficiency results in increased expression of EPAS1 protein] (PMID 18353899)
- the compound inhibits the reaction [Lipopolysaccharides results in increased expression of SOD2 mRNA] (PMID 11264281)

Effects on cell and tissue processes:
- the compound results in decreased aerobic respiration, in Dopaminergic Neurons, Cell Line (PMID 26141520)
- the compound results in increased apoptotic DNA fragmentation, in Liver, Cell Line, Tumor (PMID 9828209)
- [Ascorbic Acid co-treated with Tetramethylphenylenediamine] inhibits the reaction [the compound results in increased apoptotic DNA fragmentation], in Liver, Cell Line, Tumor (PMID 9828209)
- 1,10-phenanthroline affects the reaction [the compound results in increased apoptotic process], in PC12 Cells (PMID 23868660)
- 1,2-bis(2-aminophenoxy)ethane N,N,N',N'-tetraacetic acid acetoxymethyl ester inhibits the reaction [the compound results in increased apoptotic process], in PC12 Cells (PMID 23868660)
- the compound results in increased apoptotic process, in Liver, Cell Line, Tumor (PMID 9828209)
- the compound results in increased apoptotic process, in PC12 Cells (PMID 23868660)
- Dantrolene inhibits the reaction [the compound results in increased apoptotic process], in PC12 Cells (PMID 23868660)
- Nifedipine inhibits the reaction [the compound results in increased apoptotic process], in PC12 Cells (PMID 23868660)
- Tiopronin affects the reaction [the compound results in increased apoptotic process], in PC12 Cells (PMID 23868660)
- the compound affects calcium ion homeostasis, in PC12 Cells (PMID 23868660)
- the compound promotes the reaction [Ethyl Methanesulfonate results in increased cell death], in Hepatocytes, Cells, Cultured (PMID 10967318)
- [Iodoacetates co-treated with the compound] results in increased cell death, in Retina, Microvessels (PMID 11840346)
- Nifedipine inhibits the reaction [[Iodoacetates co-treated with the compound] results in increased cell death], in Retina, Microvessels (PMID 11840346)
- Pinacidil inhibits the reaction [[Iodoacetates co-treated with the compound] results in increased cell death], in Retina, Microvessels (PMID 11840346)
- the compound results in decreased cell growth, in PC12 Cells (PMID 23868660)
- the compound inhibits the reaction [Deferoxamine results in increased histamine secretion mediated by immunoglobulin], in Peritoneum, Mast Cells (PMID 6188682)
- the compound promotes the reaction [Ethyl Methanesulfonate results in increased membrane lipid catabolic process], in Hepatocytes, Cells, Cultured (PMID 10967318)
- the compound results in increased negative regulation of cell population proliferation, in Kidney, Epithelial Cells, Cell Line (PMID 32522578)
- Rotenone inhibits the reaction [the compound results in increased negative regulation of cell population proliferation], in Kidney, Epithelial Cells, Cell Line (PMID 32522578)
- the compound results in increased positive regulation of reactive oxygen species biosynthetic process, in Kidney, Epithelial Cells, Cell Line (PMID 32522578)
- Rotenone inhibits the reaction [the compound results in increased positive regulation of reactive oxygen species biosynthetic process], in Kidney, Epithelial Cells, Cell Line (PMID 32522578)
- the compound results in increased positive regulation of superoxide anion generation, in Muscle Fibers, Skeletal, Cell Line, Mitochondria (PMID 28942197)
- the compound results in increased positive regulation of superoxide anion generation, in Muscle Fibers, Skeletal, Cell Line, Cytosol (PMID 28942197)
- the compound inhibits the reaction [cirazoline results in increased positive regulation of vasoconstriction], in Tail, Arteries (PMID 11964372)
- the compound inhibits the reaction [Potassium results in increased positive regulation of vasoconstriction], in Tail, Arteries (PMID 11964372)
- the compound results in increased reactive oxygen species biosynthetic process, in PC12 Cells (PMID 23868660)
- the compound results in increased reactive oxygen species biosynthetic process, in Muscle Fibers, Skeletal, Cell Line, Mitochondria (PMID 24726979)
- the compound results in increased reactive oxygen species biosynthetic process, in Kidney, Epithelial Cells, Cell Line (PMID 30266311)
- Ascorbic Acid inhibits the reaction [the compound results in increased reactive oxygen species biosynthetic process], in Kidney, Epithelial Cells, Cell Line (PMID 30266311)
- coenzyme Q10 inhibits the reaction [the compound results in increased reactive oxygen species biosynthetic process], in Kidney, Epithelial Cells, Cell Line (PMID 30266311)
- delphinidin inhibits the reaction [the compound results in increased reactive oxygen species biosynthetic process], in Kidney, Epithelial Cells, Cell Line (PMID 30266311)
- tetrahydrocurcumin inhibits the reaction [the compound results in increased reactive oxygen species biosynthetic process], in Kidney, Epithelial Cells, Cell Line (PMID 30266311)
- tricetinidin inhibits the reaction [the compound results in increased reactive oxygen species biosynthetic process], in Kidney, Epithelial Cells, Cell Line (PMID 30266311)
- the compound inhibits the reaction [cirazoline affects regulation of cytosolic calcium ion concentration], in Tail, Arteries (PMID 11964372)
- the compound affects regulation of mitochondrial membrane potential, in Mesencephalon, Dopaminergic Neurons, Cell Line, Transformed, Mitochondria (PMID 34044035)
- [the compound affects regulation of mitochondrial membrane potential] which results in decreased abundance of Adenosine Triphosphate, in Mesencephalon, Dopaminergic Neurons, Cell Line, Transformed, Mitochondria (PMID 34044035)
- the compound affects superoxide anion generation, in Liver, Mitochondria (PMID 34634269)
- [the compound affects superoxide anion generation] which results in increased abundance of Superoxides, in Liver, Mitochondria (PMID 34634269)
- the compound promotes the reaction [Thenoyltrifluoroacetone results in increased superoxide anion generation], in Liver, Mitochondria (PMID 28478158)
- the compound results in increased superoxide anion generation, in Liver, Mitochondria (PMID 28478158)
- Thenoyltrifluoroacetone promotes the reaction [the compound results in increased superoxide anion generation], in Liver, Mitochondria (PMID 28478158)

Compound: Antimycin A (MeSH D000968)
